Ortholog: arrestin-related trafficking adapter 9
KEGG ortholog K20063
Symbol: RIM8, ART9

Functional classification
  KEGG Orthology (KO) > Brite Hierarchies > Protein families: genetic information processing > Membrane trafficking
  Membrane trafficking > Endocytosis > Clathrin-mediated endocytosis > GPCR adaptor proteins

Genes in model organisms
  Saccharomyces cerevisiae (budding yeast): RIM8

References
  Lin CH et al. Arrestin-related ubiquitin-ligase adaptors regulate endocytosis and protein turnover at the cell surface. Cell 135:714-25 (2008) PMID:18976803
  Li W and Mitchell AP. Proteolytic activation of Rim1p, a positive regulator of yeast sporulation and invasive growth. Genetics 145:63-73 (1997) PMID:9017390
